An enzyme class
Reactions measured:
- S-Adenosyl-L-methionine + Carnosine <-> S-Adenosyl-L-homocysteine + beta-Alanyl-N(pai)-methyl-L-histidine

EC 2.1.1.22, carnosine N-methyltransferase (SABIO-RK enzyme)
Other names: S-adenosyl-L-methionine:carnosine N-methyltransferase
Class: Transferases > Transferring one-carbon groups > Methyltransferases